Enzyme class EC 7.6.-.-: Translocases > Catalysing the translocation of other compounds

Members:

- EC 7.6.2.-: Linked to the hydrolysis of a nucleoside triphosphate
